Dermatan-sulfate-L-IdoA2S (cpd26951) in ModelSEED biochemistry

formula C54H79N3O47R3S, charge -3; SMILES *[NH2+][C@@H](CO[C@@H]1OC[C@@H](O[C@@H]2O[C@H](CO)[C@H](O)[C@H](O[C@@H]3O[C@H](CO)[C@H](O)[C@H](O[C@@H]4O[C@H](C(=O)[O-])[C@@H](O[C@@H]5O[C@H](CO)[C@H](O)[C@H](O[C@@H]6O[C@@H](C(=O)[O-])[C@@H](O[C@@H]7O[C@H](CO)[C@H](O)[C@H](OC8O[C@@H](C(=O)[O-])[C@@H](O*)[C@H](O)[C@H]8O)[C@H]7NC(C)=O)[C@H](O)[C@H]6OS(=O)(=O)[O-])[C@H]5NC(C)=O)[C@H](O)[C@H]4O)[C@H]3O)[C@H]2O)[C@H](O)[C@H]1O)C(*)=O

Synonyms: [dermatan-sulfate] containing 2-O-sulfo-alpha-L-iduronate; a 2-O-sulfo-alpha-L-iduronate in [dermatan]

MetaCyc Dermatan-sulfate-L-IdoA2S

Formed in:
- 3-phosphoadenylylsulfate + DERMATAN-L-IDURONATE <=> Adenosine 3-5-bisphosphate + H+ + Dermatan-sulfate-L-IdoA2S (rxn21948, EC 2.8.2.-)
Consumed in:
- H2O + Dermatan-sulfate-L-IdoA2S <=> Sulfate + H+ + DERMATAN-L-IDURONATE (rxn21957, EC 3.1.6.13)
- 3-phosphoadenylylsulfate + Dermatan-sulfate-L-IdoA2S <=> Adenosine 3-5-bisphosphate + H+ + Dermatan-Sulfate (rxn57253)